PLSCR1 (phospholipid scramblase 1)
Homo sapiens, OmniPath curated transcription factor targets

Targets, with the resources that list them (1):
- ITPR1 (inositol 1,4,5-trisphosphate receptor type 1): CollecTRI, PAZAR, TFactS; PMID 16091359
